A KEGG ortholog group

Functional classification:
  KEGG Orthology (KO) > Brite Hierarchies > Protein families: metabolism > Peptidases and inhibitors
  Enzymes > 3. Hydrolases > 3.4  Acting on peptide bonds (peptidases) > 3.4.21  Serine endopeptidases > 3.4.21.105  rhomboid protease
  Peptidases and inhibitors > Serine peptidases > Family S54: Rhomboid family

The ortholog described above: rhomboid-related protein 4
KEGG ortholog K09651
Symbol: RHBDD1, RHBDL4
EC: 3.4.21.105

Genes in model organisms:
  Homo sapiens (human): RHBDD1
  Mus musculus (house mouse): Rhbdd1
  Arabidopsis thaliana (thale cress): RBL14
  Rattus norvegicus (rat): Rhbdd1
  Danio rerio (zebrafish): rhbdd1
  Oryza sativa japonica (Japanese rice): 4327907

Cross-references:
  TC: 9.B.104.4.1

References:
  Wang Y et al. A novel member of the Rhomboid family, RHBDD1, regulates BIK-mediated apoptosis. Cell Mol Life Sci 65:3822-9 (2008) doi:10.1007/s00018-008-8452-0
  Wan C et al. Exosome-related multi-pass transmembrane protein TSAP6 is a target of rhomboid protease RHBDD1-induced proteolysis. PLoS One 7:e37452 (2012) doi:10.1371/journal.pone.0037452
